Uhrf1 (ubiquitin-like, containing PHD and RING finger domains, 1)
Mus musculus, PhosphoSitePlus regulatory sites

Protein type: DNA-binding; EC 6.3.2.-; EC 6.3.2.19; Ligase; Transcription factor; UBIQUITIN LIGASE; Ubiquitin conjugating system; Ubiquitin ligase
UniProt: Q8VDF2

Modified sites with a known effect (1):
- S656 phosphorylation: STGPTLSsPRASKKS | function: protein degradation; ubiquitination; intracellular localization | process: cell differentiation, induced; transcription, induced | PMID 31515281
